eicosapentaenoyl CoA (cpd24122) in ModelSEED biochemistry

formula C41H60N7O17P3S, charge -4, mass 1051.0; SMILES CC/C=C\C/C=C\C/C=C\C/C=C\C/C=C\CCCC(=O)SCCNC(=O)CCNC(=O)[C@H](O)C(C)(C)COP(=O)([O-])OP(=O)([O-])OC[C@H]1O[C@@H](n2cnc3c(N)ncnc32)[C@H](O)[C@@H]1OP(=O)([O-])[O-]; InChIKey JWZLRYCDDXHXDL-LCMHIRPZSA-J

Synonyms: (5Z,8Z,11Z,14Z,17Z)-eicosa-5,8,11,14,17-pentaenoyl-CoA; (5Z,8Z,11Z,14Z,17Z)-eicosapentaenoyl-CoA; (5Z,8Z,11Z,14Z,17Z)-icosa-5,8,11,14,17-pentaenoyl-CoA; (5Z,8Z,11Z,14Z,17Z)-icosapentaenoyl-CoA; eicosapentaenoyl-CoA; icosapentaenoyl-CoA

MetaCyc CPD-14018

Formed in:
- ATP + CoA + Eicosapentaenoic acid <=> PPi + AMP + eicosapentaenoyl CoA (rxn23286, EC 6.2.1.3)
- CoA + CPD-17282 <=> H+ + RH + eicosapentaenoyl CoA (rxn42041)
- O2 + 2 H+ + (8Z,11Z,14Z,17Z)-Icosatetraenoyl-CoA + 2 FERROCYTOCHROME-B5 <=> 2 H2O + eicosapentaenoyl CoA + 2 FERRICYTOCHROME-B5 (rxn47257)
Consumed in:
- ACP + eicosapentaenoyl CoA <=> CoA + EICOSAPENTAENOYL-ACP (rxn23308)
- H+ + Malonyl-CoA + eicosapentaenoyl CoA <=> CoA + CO2 + 3-oxo-docosapentaenoyl-CoA (rxn28223)
- H2O + eicosapentaenoyl CoA => CoA + H+ + Eicosapentaenoic acid (rxn37727, EC 3.1.2.2)